adgrb1b (ZFIN:ZDB-GENE-081031-45)
GO-CAM causal activity model. Organism: Danio rerio.

Annotated activities:
- adgrb1b acts causally upstream of or within phagolysosome assembly involved in apoptotic cell clearance [PMID 24898390]
- adgrb1b acts causally upstream of or within apoptotic cell clearance [PMID 24898390]
- adgrb1b acts causally upstream of or within engulfment of apoptotic cell [PMID 24898390]